Thermozeaxanthin-17 (cpd14682) in ModelSEED biochemistry

formula C63H98O8, charge 0, mass 982.0; SMILES CC1=C(/C=C/C(C)=C/C=C/C(C)=C/C=C/C=C(C)/C=C/C=C(C)/C=C/C2=C(C)C[C@@H](OC3O[C@H](COC(=O)CCCCCCCCCCCCCC(C)C)[C@@H](O)[C@H](O)[C@H]3O)CC2(C)C)C(C)(C)C[C@H](O)C1; InChIKey NYTQKXXVJXMQSW-KSJJUONRSA-N

KEGG C15958; MetaCyc CPD-19673

Formed in:
- Thermocryptoxanthin-15 => Thermozeaxanthin-17 (rxn07421)
- Thermobiszeaxanthin-15-15 => Thermozeaxanthin-17 (rxn07427)
Consumed in:
- Thermozeaxanthin-17 => Zeaxanthin (rxn07424)